Organism: Homo sapiens
Modification: phosphorylation

Substrates and sites (the sources may list a subunit or partner of the modifying enzyme):
1. [this protein]: Tyr547 [HPRD, PhosphoSite]; Tyr553 [HPRD, PhosphoSite]; Tyr568 [HPRD, KEA, PhosphoSite, SIGNOR, phosphoELM; PMID 9799234, 12824176]; Tyr570 [HPRD, KEA, PhosphoSite, SIGNOR, phosphoELM; PMID 9799234, 12824176]; Tyr703 [BEL-Large-Corpus, HPRD, KEA, PhosphoSite, RLIMS-P, SIGNOR, phosphoELM; PMID 10377264]; Tyr721 [HPRD, PhosphoSite, RLIMS-P, Sparser, phosphoELM; PMID 16740725, 23887971]; Ser821 [KEA; PMID 7539802]; Tyr823 [PhosphoSite, SIGNOR, phosphoELM; PMID 12824176]; Tyr936 [BEL-Large-Corpus, HPRD, KEA, PhosphoSite, RLIMS-P, SIGNOR, phosphoELM; PMID 10377264, 12444928]; Ser959 [KEA; PMID 7539802]
2. LAT2: Tyr110 [PhosphoSite]; Tyr118 [PhosphoSite]
3. PDGFRB: Tyr751 [HPRD, PhosphoSite, phosphoELM]; Tyr857 [HPRD, PhosphoSite, phosphoELM]
4. PHB1: Tyr259 [PhosphoSite, REACH, SIGNOR, Sparser; PMID 32169072, 32380783]
5. RASA1: Tyr460 [HPRD, PhosphoSite, phosphoELM]
6. SH2B1: Tyr439 [phosphoELM]
7. SLA: Tyr120 [PhosphoSite, RLIMS-P, SIGNOR, Sparser; PMID 24284075, 26788993]; Tyr258 [PhosphoSite, SIGNOR, Sparser; PMID 24284075, 26788993]; Tyr273 [PhosphoSite, SIGNOR, Sparser; PMID 24284075, 26788993]
8. STAT1: Tyr701 [HPRD, KEA, PhosphoSite, SIGNOR, phosphoELM; PMID 9355737, 10748192, 10918587, 10982844, 11152457, 11294897, 11438544, 11839738, 12637327, 12817007, 15322115, 7543024, 7592750, 7657660, 7690989, 21135090]

Enzyme: KIT
Protein name: Mast/stem cell growth factor receptor Kit